Reaction: a 1,2-diacyl-sn-glycerol + an alpha-D-mannosyl-6-(1D-myo-inositol phospho)-(1<->6)-1D-myo-inositol-1-phospho-N-[(R)-2-hydroxy-very-long-chain fatty acyl]-(R)-4-hydroxysphingoid base = an alpha-D-mannosyl-(1<->6)-1D-myo-inositol-1-phospho-N-[(R)-2-hydroxy-very-long-chain fatty acyl]-(R)-4-hydroxysphingoid base + a 1,2-diacyl-sn-glycero-3-phospho-(1D-myo-inositol)
Mass and charge balanced.

The same reaction in each source database:
- Rhea: an alpha-D-mannosyl-(1<->6)-1D-myo-inositol-1-phospho-N-[(R)-2-hydroxy-very-long-chain fatty acyl]-(R)-4-hydroxysphingoid base + a 1,2-diacyl-sn-glycero-3-phospho-(1D-myo-inositol) = an alpha-D-mannosyl-6-(1D-myo-inositol phospho)-(1<->6)-1D-myo-inositol-1-phospho-N-[(R)-2-hydroxy-very-long-chain fatty acyl]-(R)-4-hydroxysphingoid base + a 1,2-diacyl-sn-glycerol

Names: mannosyl-inositol-phosphoceramide inositolphosphotransferase
EC numbers: 2.7.1.228 (mannosyl-inositol-phosphoceramide inositolphosphotransferase)
Source identifiers: Rhea 64540
MetaNetX MNXR194286
